Pathway figure: SNG mediated action in MM cells
Paper: Sanguinarine Induces Apoptosis Pathway in Multiple Myeloma Cell Lines via Inhibition of the JaK2/STAT3 Signaling. Sabah Akhtar, et al. Front Oncol. 2019;9:285. PMC6478801, F8
Automatic matches of the figure's words to Homo sapiens gene names (unchecked): JAK2, STAT3, BCL2, BAX, C9, XIAP, C3
Automatic matches of the figure's words to Mus musculus gene names (unchecked): Jak2, Stat3, Bcl2, Bax, C9, Xiap, C3

Caption: Schematic diagram of SNG mediated action in MM cells.
